Isomazole hydrochloride (USAN)
KEGG drug D04628

Properties
Formula: C14H13N3O2S. HCl
Exact mass: 323.0495
Mol weight: 323.80

Efficacy
Cardiotonic

Targets
PDE3

Pathways of the targets
Purine metabolism (hsa00230)
cGMP-PKG signaling pathway (hsa04022)
cAMP signaling pathway (hsa04024)
Apelin signaling pathway (hsa04371)

Classification
Target-based classification of drugs > Enzymes > Hydrolases (EC3) > Phosphodiesterases > PDE3

Cross-references
CAS: 87359-33-9
PubChem: 47206471
LigandBox: D04628
